Co(I)-[tetramethylammonium-specific corrinoid protein] (cpd42878) in ModelSEED biochemistry

Formed in:
- CoM + methyl-Co(III)-[tetramethylammonium-specific corrinoid protein] <=> H+ + Methyl CoM + Co(I)-[tetramethylammonium-specific corrinoid protein] (rxn54894)
Consumed in:
- H+ + artilacer + Co(I)-[tetramethylammonium-specific corrinoid protein] <=> (CH3)3N + methyl-Co(III)-[tetramethylammonium-specific corrinoid protein] (rxn54745)